# beta-Melanotropin
KEGG compound C16136
Also called: beta-Melanocyte-stimulating hormone; beta-MSH

Properties
  Sequence: Ala Glu Lys Lys Asp Glu Gly Pro Tyr Arg Met Glu His Phe Arg Trp Gly Ser Pro Pro Lys Asp
  Type: Peptide
  Organism: Homo sapiens

Pathways
  Hormone signaling (map04081)
  Neuroactive ligand signaling (map04082)

Classification
  Compounds with biological roles > Hormones and transmitters > Peptide hormones > Melanotropin
  Bioactive peptides > Pituitary hormones > Proopiomelanocortin-derived peptide

Cross-references
  PubChem: 47205446
  ChEBI: 80348
  NIKKAJI: J2.798.369C
